# glycerate dehydrogenase
KEGG ortholog K15893
Symbol: HPR1
EC: 1.1.1.29

Reactions catalysed
* Glycolate + NAD+ <=> Glyoxylate + NADH + H+ (R00717)
* D-Glycerate + NAD+ <=> Hydroxypyruvate + NADH + H+ (R01388)

Pathways
* Glycine, serine and threonine metabolism (map00260)
* Glyoxylate and dicarboxylate metabolism (map00630)
* Metabolic pathways (map01100)
* Biosynthesis of secondary metabolites (map01110)
* Microbial metabolism in diverse environments (map01120)
* Carbon metabolism (map01200)

Modules
* Photorespiration (M00532)

Functional classification
* Enzymes > 1. Oxidoreductases > 1.1  Acting on the CH-OH group of donors > 1.1.1  With NAD+ or NADP+ as acceptor > 1.1.1.29  glycerate dehydrogenase

Genes in model organisms
* Arabidopsis thaliana (thale cress): HPR
* Oryza sativa japonica (Japanese rice): 4327981

Cross-references
* GO: 0008465

References
* Mano S et al. Hydroxypyruvate reductase with a carboxy-terminal targeting signal to microbodies is expressed in Arabidopsis. Plant Cell Physiol 38:449-55 (1997) PMID:9177031
* Timm S et al. A cytosolic pathway for the conversion of hydroxypyruvate to glycerate during photorespiration in Arabidopsis. Plant Cell 20:2848-59 (2008) doi:10.1105/tpc.108.062265
